Relations of Homo sapiens RPL23AP64 in Comparative Toxicogenomics Database, through Pathway Commons

RPL23AP64 is affected by chloropicrin [PMID 26352163]; paracetamol [PMID 29067470].